Relations of Homo sapiens ARGLU1 in Comparative Toxicogenomics Database, through Pathway Commons
This database curates links between chemicals and genes. Its gene-to-gene pairs are inferred by rule, often only because both genes are linked to the same chemical, so the cited papers may not show a direct effect.

ARGLU1 has its expression controlled by FGF2 [PMID 37664457]; INS [PMID 28628672]; NOG [PMID 27188386].
ARGLU1 is affected by (+)-catechin [PMID 24763279]; (-)-demecolcine [PMID 23649840]; 3-isobutyl-1-methyl-7H-xanthine [PMID 28628672]; 4,4'-sulfonyldiphenol [PMID 28628672]; FR900359 [PMID 37730182]; N(alpha)-methyl-L-tryptophan [PMID 31054353]; Nicotine [PMID 16949557]; aflatoxin B1 [PMID 27153756]; all-trans-retinoic acid [PMID 21934132]; benzo[a]pyrene [PMID 26238291]; bisphenol A [PMID 28628672, 31601247, 32156529, 33221593, 33670352]; cadmium atom [PMID 35301059]; caffeine [PMID 35688186]; cannabidiol [PMID 27918106]; coumarin [PMID 35688186]; cyclosporin A [PMID 25562108]; dexamethasone [PMID 28628672]; diethylstilbestrol [PMID 36621641]; dorsomorphin [PMID 27188386]; indometacin [PMID 28628672]; leflunomide [PMID 28988120]; methotrexate [PMID 24449571]; methylmercury chloride [PMID 28001369]; mono(2-ethyl-5-oxohexyl) phthalate [PMID 34478338]; ozone [PMID 35430440].
ARGLU1 is affected by sulindac [PMID 11906190]; sunitinib [PMID 31533062]; temozolomide [PMID 31758290]; thimerosal [PMID 27188386]; trichostatin A [PMID 24935251, 26272509, 27188386]; urethane [PMID 28818685]; valproic acid [PMID 23179753, 24383497, 26272509, 27188386, 29154799]; vorinostat [PMID 27188386].